CU-CPT8m
Type: synthetic organic

Targets:
TLR8 [TLR8] (inhibitor, inhibition, selective; pKd 6.7; human; PMID 29155428)
TLR8 [TLR8] (inhibitor, inhibition, selective; pIC50 7.2; human; PMID 29155428)